A compound

[Properties]
- Formula: C11H14O2(C5H8)n

[Classification]
- Lipids > PR  Prenol lipids > PR00 Other Prenol lipids

This compound is 5-Hydroxy-2-polyprenylphenol.
KEGG compound C05808

[Cross-references]
- PubChem: 8103
- ChEBI: 2063
